Heme O biosynthesis in Bacillus cereus (strain ATCC 10987 / NRS 248)

Class: Porphyrin-containing compound metabolism

Sub-pathway: heme O from protoheme
Step 1 of 1: Protoheme IX farnesyltransferase, gene ctaB (BCE_3992), UniProt Q732C2, EC 2.5.1.141
  heme b + (2E,6E)-farnesyl diphosphate + H2O = Fe(II)-heme o + diphosphate [RHEA:28070]
  Location: Cell membrane; Multi-pass membrane protein
  Function: Converts heme B (protoheme IX) to heme O by substitution of the vinyl group on carbon 2 of heme B porphyrin ring with a hydroxyethyl farnesyl side group.
  Evidence for the pathway: by sequence model
